Phosphatidylinositol signaling pathway: steps and enzymes across species

Class: Signal transduction. Curated in 7 organisms.

Members:
- Type II inositol 3,4-bisphosphate 4-phosphatase (EC 3.1.3.66), 4 proteins: a 1,2-diacyl-sn-glycero-3-phospho-(1D-myo-inositol-3,4-bisphosphate) + H2O = a 1,2-diacyl-sn-glycero-3-phospho-(1D-myo-inositol-3-phosphate) + phosphate; 1D-myo-inositol 1,3,4-trisphosphate + H2O = 1D-myo-inositol 1,3-bisphosphate + phosphate; 1D-myo-inositol 3,4-bisphosphate + H2O = 1D-myo-inositol 3-phosphate + phosphate
- Inositol polyphosphate 1-phosphatase (EC 3.1.3.57), 3 proteins: 1D-myo-inositol 1,4-bisphosphate + H2O = 1D-myo-inositol 4-phosphate + phosphate; 1D-myo-inositol 1,3,4-trisphosphate + H2O = 1D-myo-inositol 3,4-bisphosphate + phosphate
- Inositol polyphosphate-4-phosphatase type I A (EC 3.1.3.66), 3 proteins: a 1,2-diacyl-sn-glycero-3-phospho-(1D-myo-inositol-3,4-bisphosphate) + H2O = a 1,2-diacyl-sn-glycero-3-phospho-(1D-myo-inositol-3-phosphate) + phosphate; 1D-myo-inositol 3,4-bisphosphate + H2O = 1D-myo-inositol 3-phosphate + phosphate; 1D-myo-inositol 1,3,4-trisphosphate + H2O = 1D-myo-inositol 1,3-bisphosphate + phosphate
- 3'(2'),5'-bisphosphate nucleotidase 1 (EC 3.1.3.7, 3.1.3.57), 1 protein: 3'-phosphoadenylyl sulfate + H2O = adenosine 5'-phosphosulfate + phosphate; adenosine 3',5'-bisphosphate + H2O = AMP + phosphate; adenosine 2',5'-bisphosphate + H2O = AMP + phosphate; 1D-myo-inositol 1,4-bisphosphate + H2O = 1D-myo-inositol 4-phosphate + phosphate; 1D-myo-inositol 1,3,4-trisphosphate + H2O = 1D-myo-inositol 3,4-bisphosphate + phosphate
- 3',5'-bisphosphate nucleotidase 2 (EC 3.1.3.7, 3.1.3.57), 1 protein: adenosine 3',5'-bisphosphate + H2O = AMP + phosphate; 3'-phosphoadenylyl sulfate + H2O = adenosine 5'-phosphosulfate + phosphate; 1D-myo-inositol 1,4-bisphosphate + H2O = 1D-myo-inositol 4-phosphate + phosphate
- Probable 3'(2'),5'-bisphosphate nucleotidase 3 (EC 3.1.3.7, 3.1.3.57), 1 protein: 3'-phosphoadenylyl sulfate + H2O = adenosine 5'-phosphosulfate + phosphate; adenosine 3',5'-bisphosphate + H2O = AMP + phosphate; adenosine 2',5'-bisphosphate + H2O = AMP + phosphate; 1D-myo-inositol 1,4-bisphosphate + H2O = 1D-myo-inositol 4-phosphate + phosphate; 1D-myo-inositol 1,3,4-trisphosphate + H2O = 1D-myo-inositol 3,4-bisphosphate + phosphate
- Probable 3'(2'),5'-bisphosphate nucleotidase 4 (EC 3.1.3.7, 3.1.3.57), 1 protein: 3'-phosphoadenylyl sulfate + H2O = adenosine 5'-phosphosulfate + phosphate; adenosine 3',5'-bisphosphate + H2O = AMP + phosphate; adenosine 2',5'-bisphosphate + H2O = AMP + phosphate; 1D-myo-inositol 1,4-bisphosphate + H2O = 1D-myo-inositol 4-phosphate + phosphate; 1D-myo-inositol 1,3,4-trisphosphate + H2O = 1D-myo-inositol 3,4-bisphosphate + phosphate
- Inositol polyphosphate 4-phosphatase type II (EC 3.1.3.66), 1 protein: a 1,2-diacyl-sn-glycero-3-phospho-(1D-myo-inositol-3,4-bisphosphate) + H2O = a 1,2-diacyl-sn-glycero-3-phospho-(1D-myo-inositol-3-phosphate) + phosphate; 1D-myo-inositol 1,3,4-trisphosphate + H2O = 1D-myo-inositol 1,3-bisphosphate + phosphate; 1D-myo-inositol 3,4-bisphosphate + H2O = 1D-myo-inositol 3-phosphate + phosphate
